Lipopolysaccharide biosynthesis in Rickettsia felis (strain ATCC VR-1525 / URRWXCal2) (Rickettsia azadi)

Class: Bacterial outer membrane biogenesis

Member: 2-dehydro-3-deoxyphosphooctonate aldolase, gene kdsA (RF_0113), UniProt Q4UN94, EC 2.5.1.55
  D-arabinose 5-phosphate + phosphoenolpyruvate + H2O = 3-deoxy-alpha-D-manno-2-octulosonate-8-phosphate + phosphate [RHEA:14053]
  Location: Cytoplasm
  Evidence for the pathway: by sequence model
Member: 3-deoxy-manno-octulosonate cytidylyltransferase, gene kdsB (RF_0594), UniProt Q4ULX8, EC 2.7.7.38
  3-deoxy-alpha-D-manno-oct-2-ulosonate + CTP = CMP-3-deoxy-beta-D-manno-octulosonate + diphosphate [RHEA:23448]
  Location: Cytoplasm
  Function: Activates KDO (a required 8-carbon sugar) for incorporation into bacterial lipopolysaccharide in Gram-negative bacteria.
  Evidence for the pathway: by sequence model
